MNXR174107: UDP-N-acetyl-D-glucosamine:2,6-bis(N-acetyl-beta-D-glucosaminyl)-alpha-D-mannosyl-glycoprotein 4-beta-N-acetyl-D-glucosaminyltransferase

Reaction: UDP + N-ACETYL-BETA-D-GLUCOSAMINYL-ETCETERA-MA = UDP-N-acetyl-alpha-D-glucosamine + N-ACETYL-BETA-ETCETERA-MANNOSYL-R
Not balanced or not checked.
Compounds:
- UDP (MNXM1102128; chebi:58223), C9H11N2O12P2, charge -3, SMILES O=C1C=CN([C@@H]2O[C@H](COP(=O)([O-])OP(=O)([O-])[O-])[C@@H](O)[C@H]2O)C(=O)N1
- N-ACETYL-BETA-D-GLUCOSAMINYL-ETCETERA-MA (MNXM587380; seedM:cpd27557), C30H50N3O21*, charge 0, SMILES [*]O[C@@H]1O[C@H](CO[C@@H]2O[C@H](CO)[C@@H](O)[C@H](O)[C@H]2NC(C)=O)[C@@H](O[C@@H]2O[C@H](CO)[C@@H](O)[C@H](O)[C@H]2NC(C)=O)[C@H](O)[C@@H]1O[C@@H]1O[C@H](CO)[C@@H](O)[C@H](O)[C@H]1NC(C)=O
- UDP-N-acetyl-alpha-D-glucosamine (MNXM1104529; chebi:57705), C17H25N3O17P2, charge -2, SMILES CC(=O)N[C@H]1[C@@H](OP(=O)([O-])OP(=O)([O-])OC[C@H]2O[C@@H](N3C=CC(=O)NC3=O)[C@H](O)[C@@H]2O)O[C@H](CO)[C@@H](O)[C@@H]1O
- N-ACETYL-BETA-ETCETERA-MANNOSYL-R (MNXM587384; seedM:cpd27558), C25H40N3O18*3, charge 0, SMILES [*]N[C@H](C(=O)O[*])C([*])O[C@@H]1O[C@H](CO[C@@H]2O[C@H](CO)[C@@H](O)[C@H](O)[C@H]2NC(C)=O)[C@@H](O)[C@H](O)[C@@H]1O[C@@H]1O[C@H](CO)[C@@H](O)[C@H](O)[C@H]1NC(C)=O
EC numbers: 2.4.1.201 (alpha-1,6-mannosyl-glycoprotein 4-beta-N-acetylglucosaminyltransferase)

The same reaction in each source database:
- ModelSEED rxn17558 (UDP-N-acetyl-D-glucosamine:2,6-bis(N-acetyl-beta-D-glucosaminyl)-alpha-D-mannosyl-glycoprotein 4-beta-N-acetyl-D-glucosaminyltransferase; 2.4.1.201-RXN.c; GnTVI; N-acetylglucosaminyltransferase VI; N-glycosyl-oligosaccharide-glycoprotein N-acetylglucosaminyltransferase VI; alpha-1,6-mannosyl-glycoprotein 4-beta-N-acetylglucosaminyltransferase; mannosyl-glycoprotein beta-1,4-N-acetylglucosaminyltransferase; uridine diphosphoacetylglucosamine-glycopeptide beta-1->4-acetylglucosaminyltransferase VI): UDP-N-acetylglucosamine + N-ACETYL-BETA-ETCETERA-MANNOSYL-R = UDP + N-ACETYL-BETA-D-GLUCOSAMINYL-ETCETERA-MA
